A lipid-related gene of Drosophila melanogaster (LIPID MAPS Proteome Database).

Similarity: Contains PI3K/PI4K domain.
Similarity: Contains PIK helical domain.
GO function: 1-phosphatidylinositol-3-kinase activity (IDA); 1-phosphatidylinositol-4-phosphate 3-kinase activity (IDA); ATP binding (IEA); SH3 domain binding (IPI); lipid kinase activity (IDA); phosphatidylinositol-4,5-bisphosphate 3-kinase activity (IDA)
GO process: autophagy (IMP); carbohydrate metabolic process (IMP); cell growth (TAS); cellular response to starvation (IMP); dendrite morphogenesis (IDA); entry into diapause (IMP); germ-band shortening (IMP); instar larval development (IMP); insulin receptor signaling pathway (NAS); larval development (IMP); larval feeding behavior (IMP); larval salivary gland morphogenesis (IMP); lipid metabolic process (IMP); metamorphosis (IMP); multicellular organism growth (IMP); negative regulation of autophagy (IMP); negative regulation of epidermal growth factor receptor signaling pathway (IGI); neuron remodeling (IMP); oogenesis (IMP); phosphatidylinositol phosphorylation (IDA); phosphatidylinositol-3-phosphate biosynthetic process (IDA); phosphatidylinositol-mediated signaling (IEA); phosphorylation (NAS); positive regulation of cell growth (NAS); positive regulation of cell size (IMP); positive regulation of growth (TAS); positive regulation of imaginal disc growth (IMP); positive regulation of organ growth (IMP); positive regulation of translation (IMP); regulation of cell proliferation (IMP); regulation of cell size (IMP); regulation of dendrite development (IMP); regulation of long-term neuronal synaptic plasticity (IDA); regulation of mitotic cell cycle (IMP); regulation of multicellular organism growth (IMP); regulation of organ growth (NAS); regulation of reactive oxygen species metabolic process (IGI); regulation of synapse structural plasticity (IMP); response to oxidative stress (IMP); synapse maturation (IDA); synaptic growth at neuromuscular junction (IMP)
GO component: cytosol (TAS); phosphatidylinositol 3-kinase complex, class IA (IPI); plasma membrane (IBA)
Domains: Armadillo-type fold; C2 domain; Phosphatidylinositol 3-/4-kinase, catalytic domain; Phosphatidylinositol 3-kinase Ras-binding (PI3K RBD) domain; Phosphatidylinositol 3-kinase adaptor-binding (PI3K ABD) domain; Phosphatidylinositol 3-kinase, C2 domain; Phosphatidylinositol 3/4-kinase, conserved site; Phosphatidylinositol Kinase; Phosphoinositide 3-kinase, accessory (PIK) domain; Protein kinase-like domain; Ubiquitin-related domain

Name of this entry: Pi3K92E, CG4141 gene product from transcript CG4141-RB (Drosophila melanogaster).